# UHMK1 (U2AF homology motif kinase 1)

Organism: Homo sapiens
Source: iPTMnet

Substrates (phosphorylation sites) (7):
- CDKN1B (cyclin dependent kinase inhibitor 1B): S10 (SIGNOR); S10 (UniProt); PMID 10831586, 12093740
- MBP (myelin basic protein): S299 (SIGNOR); S299 (UniProt); PMID 10880969, 16401070
- PAM (peptidylglycine alpha-amidating monooxygenase): S839 (HPRD); S878 (HPRD); S860 (HPRD); S947 (HPRD); S946 (SIGNOR); S946 (UniProt); PMID 10574929, 19651622
- PIMREG (PICALM interacting mitotic regulator): S131 (SIGNOR); S131 (UniProt); PMID 23419774, 20068231
- SF1 (splicing factor 1): S80 (SIGNOR); S82 (SIGNOR); PMID 16420481, 23175611
- STMN1 (stathmin 1): S38 (SIGNOR); PMID 19033656
- SYN1 (synapsin I): S438 (SIGNOR); PMID 10880969
